Decreased, angiogenesis
Key event 1409, AOP-Wiki

Level of organisation: Tissue
Upstream events: Reduced, PTGS2 function
Downstream events: Activated, gastric ulcer formation

Part of:
- NSAID induced PTGS2 inactivation to gastric ulcer (AOP 228, as key event)